# 3beta,21-Dihydroxy-4,4,14-trimethyl-5alpha-pregn-8-en-20-one
KEGG compound C14991

Properties:
Formula: C24H38O3
Exact mass: 374.2821
Mol weight: 374.5567

Cross-references:
PubChem: 17395988
ChEBI: 79514
NIKKAJI: J2.791.490J
